MNXR172265: succinyl-CoA:acetate CoA-transferase

Reaction: acetyl-CoA (MNXM1104266) + (S)-malate (MNXM1107192) = acetate (MNXM26) + (S)-malyl-CoA (MNXM730062)
Mass and charge balanced.
EC numbers: 2.8.3.18 (succinyl-CoA:acetate CoA-transferase)

The same reaction in each source database:
- SABIO-RK 14388: Acetyl-CoA + L-Malate = Acetate + L-Malyl-CoA
